Pathway figure: Antioxidant stress response pathway of neuroactive compounds
Paper: Natural Neurobiological Active Compounds in Parkinson’s Disease: Molecular Targets, Signaling Pathways, and Therapeutic Prospects. Xue Wu, et al. Int J Mol Sci. 2026 Feb;27(3). PMC12898512, F6
Text mining of the figure suggests these Homo sapiens genes: KEAP1, GCLC, GCLM

Caption: Antioxidant stress response pathway of neuroactive compounds. The upward arrow (↑) denotes overproduction of ROS and RNS. The downward arrow (↓) indicates enhanced inhibition and a reduction in ROS generation due to improved redox homeostasis following the augmentation of the antioxidant defense system (chemical structures of the compounds involved in this study, such as Resveratrol, Curcumin, Sulforaphane, Alpha-pinene, UDCA, are depicted in Figure 2)
